Reaction: Hydrogen oxide (MNXM1108316) + 4-methylsulfanyl-2-oxobutanoate (MNXM276) = 2 CO2 (MNXM13) + methanethiol (MNXM652) + ethene (MNXM740127)
Not balanced or not checked.
Compounds:
- Hydrogen oxide (MNXM1108316; seedM:cpd17154), HO, charge 0, SMILES [H]O
- 4-methylsulfanyl-2-oxobutanoate (MNXM276; chebi:16723), C5H7O3S, charge -1, SMILES CSCCC(=O)C(=O)[O-]
- CO2 (MNXM13; chebi:16526), CO2, charge 0, SMILES O=C=O
- methanethiol (MNXM652; chebi:16007), CH4S, charge 0, SMILES [H]SC([H])([H])[H]
- ethene (MNXM740127; chebi:18153), C2H4, charge 0, SMILES C=C

The same reaction in each source database:
- ModelSEED: 4-methylthio 2-oxobutyrate + Hydrogen oxide = 2 CO2 + MTTL + Ethylene

Names: RXN-12539.c

Source identifiers: ModelSEED rxn22982
MetaNetX MNXR191514
